# Dengue tetravalent vaccine, live
KEGG drug D12227
Also called: Dengvaxia (TN); Qdenga (TN)

Efficacy:
Active immunization (dengue virus)

Diseases:
Dengue disease

Classification:
Anatomical Therapeutic Chemical (ATC) classification > J ANTIINFECTIVES FOR SYSTEMIC USE > J07 VACCINES > J07B VIRAL VACCINES > J07BX Other viral vaccines > J07BX04 Dengue virus vaccines
New drug approvals in Europe [br08329.html] > European public assessment reports (EPAR) authorised medicine
New drug approvals in the USA, Europe and Japan [br08328.html] > Approval dates by FDA, EMA and PMDA

Comment:
Dengue virus serotypes 1, 2, 3 and 4
ATC code: J07BX04
Product: D12227<US>

Cross-references:
PubChem: 497620640
